cytokinin-O-glucosides biosynthesis

Organism: Arabidopsis thaliana
Source: AraCyc 15.0

Reactions in order:
1. UDP-α-D-glucose + dihydrozeatin-9-N-glucoside => H+ + dihydrozeatin-9-N-glucoside-O-glucoside + UDP (EC 2.4.1; RXN-4737)
   enzyme: dihydrozeatin-9-N-glucoside O-β-D-glucosyltransferase, encoded by AT1G78270.1, AT3G22250.1, AT2G28080.1, AT3G53160.1, AT1G22340.1, AT1G22370.2, AT2G36970.1, AT1G22380.1, AT1G22360.1; evidence: computational
   enzyme: UDP glycosyltransferase, encoded by UGT73C1 (AT2G36750.1), UGT85A1 (AT1G22400.1), UGT73C5 (AT2G36800.1); evidence: experimental, PMID 15342621
2. UDP-α-D-glucose + cis-zeatin => cis-zeatin-O-glucoside + H+ + UDP (EC 2.4.1.215; RXN-4735)
   enzyme: cis-zeatin O-β-D-glucosyltransferase, encoded by AT2G36970.1, AT3G53160.1, AT2G36760.1, AT2G28080.1, AT2G36780.1, AT2G36770.1, AT1G22360.1, AT1G22340.1, AT1G22370.2, AT3G22250.1, AT1G22380.1, AT1G78270.1; evidence: computational
   enzyme: cis-zeatin O-beta-D-glucosyltransferase, encoded by UGT85A1 (AT1G22400.1); evidence: computational, experimental, PMID 15342621, 17498920
   enzyme: cis-zeatin O-beta-D-glucosyltransferase, encoded by UGT73C5 (AT2G36800.1), UGT76C1 (AT5G05870.1), UGT73C1 (AT2G36750.1); evidence: experimental, PMID 15342621
   enzyme: UDP-glucose:flavonol-3-O-glycoside-7-O-glucosyltransferase, encoded by UGT73C6 (AT2G36790.1)
3. UDP-α-D-glucose + dihydrozeatin => H+ + dihydrozeatin-O-glucoside + UDP (EC 2.4.1; RXN-4726)
   enzyme: UDP glycosyltransferase, encoded by UGT73C5 (AT2G36800.1), UGT85A1 (AT1G22400.1), UGT73C1 (AT2G36750.1); evidence: experimental, PMID 15342621
   enzyme: UDP-glucose:dihydrozeatin O-β-D-glucosyltransferase, encoded by AT2G28080.1, AT1G22370.2, AT1G22380.1, AT3G53160.1, AT1G22360.1, AT1G78270.1, AT3G22250.1, AT2G36970.1, AT1G22340.1; evidence: computational
4. UDP-α-D-glucose + trans-zeatin => H+ + trans-zeatin-O-glucoside + UDP (EC 2.4.1.203; RXN-4723)
   enzyme: UDP glycosyltransferase, encoded by UGT73C1 (AT2G36750.1), UGT73C5 (AT2G36800.1); evidence: experimental, PMID 15342621
   enzyme: trans-zeatin-O-β-D-glycosyltransferase, encoded by UGT85A1 (AT1G22400.1); evidence: experimental, PMID 15342621
   enzyme: trans-zeatin O-β-D-glucosyltransferase, encoded by AT1G22380.1, AT1G22370.2, AT1G22360.1, AT2G36970.1, AT3G22250.1, AT1G22340.1, AT2G28080.1, AT3G53160.1, AT1G78270.1; evidence: computational
   enzyme: trans-zeatin O-beta-D-glucosyltransferase, encoded by UGT76C1 (AT5G05870.1); evidence: experimental, PMID 15342621

Genes (17): UGT85A4, AT3G22250, AT2G28080, UGT73C1, UGT73C7, UGT85A7, UGT85A5, AT2G36970, UGT85A3, UGT85A1, DOGT1, UGT85A2, UGT73C2, AT2G36780, AT2G36770, UGT76C1, UGT73C6

Identifier: PWY-2902
Pathway class: Cytokinin Biosynthesis; Metabolic Clusters
Linked pathways: dihydrozeatin-9-N-glucoside -> cytokinins 9-N-glucoside biosynthesis; trans-zeatin -> trans-zeatin biosynthesis; cis-zeatin -> cis-zeatin biosynthesis
Evidence: experimental
References: PMID 15342621

Summary:
Several types of cytokinins conjugation exist which render cytokinins inactive. O-glucosylation is reversible, and the O-glucosides are resistant to cleavage of the N6-side chain by cytokinin oxidases [PMID 12721786]. Because these conjugates can be converted back into active cytokinins by β-glucosidases [PMID 8235622], it has been suggested that they represent inactive, stable storage forms of the hormone.
